Subunit: Q5NV88
Organism: Homo sapiens

Complexes listed under this subunit:
Q5NV88 x2 [PDB; PDB:2w0l, PDB:2w0k]